AT4G24440 regulon
Arabidopsis thaliana, AGRIS AtRegNet

Regulator gene: transcription initiation factor IIA gamma chain / TFIIA-gamma (TFIIA-S)

Activated targets (1):
- HAK5 (AT4G13420), high affinity K+ transporter 5: direct, Activation et al., PMID 23825216
